PIK3CB
Organism: Homo sapiens
Protein name: Phosphatidylinositol 4,5-bisphosphate 3-kinase catalytic subunit beta isoform

Receptors in cell-cell communication lists:
AGTR2 (Type-2 angiotensin II receptor): listed by NicheNet v1; predicted
ALK (ALK tyrosine kinase receptor): listed by NicheNet v1; predicted
AXL (Tyrosine-protein kinase receptor UFO): listed by NicheNet v1; predicted
CD247 (T-cell surface glycoprotein CD3 zeta chain): listed by NicheNet v1; predicted
CD3G (T-cell surface glycoprotein CD3 gamma chain): listed by NicheNet v1; predicted
CSF2RA (Granulocyte-macrophage colony-stimulating factor receptor subunit alpha): listed by NicheNet v1; predicted
CSF2RB (Cytokine receptor common subunit beta): listed by NicheNet v1; predicted
EGFR (Epidermal growth factor receptor): listed by NicheNet v1; predicted
ERBB3 (Receptor tyrosine-protein kinase erbB-3): listed by NicheNet v1; predicted
ERBB4 (Receptor tyrosine-protein kinase erbB-4): listed by NicheNet v1; predicted
FCGR1A (High affinity immunoglobulin gamma Fc receptor I): listed by NicheNet v1; predicted
FCGR2A (Low affinity immunoglobulin gamma Fc region receptor II-a): listed by NicheNet v1; predicted
FCGR3A (Low affinity immunoglobulin gamma Fc region receptor III-A): listed by NicheNet v1; predicted
FGFR1 (Fibroblast growth factor receptor 1): listed by NicheNet v1; predicted
FGFR2 (Fibroblast growth factor receptor 2): listed by NicheNet v1; predicted
FGFR3 (Fibroblast growth factor receptor 3): listed by NicheNet v1; predicted
FGFR4 (Fibroblast growth factor receptor 4): listed by NicheNet v1; predicted
GFRA1 (GDNF family receptor alpha-1): listed by NicheNet v1; predicted
GFRA2 (GDNF family receptor alpha-2): listed by NicheNet v1; predicted
GFRA3 (GDNF family receptor alpha-3): listed by NicheNet v1; predicted
GFRA4 (GDNF family receptor alpha-4): listed by NicheNet v1; predicted
IL2RA (Interleukin-2 receptor subunit alpha): listed by NicheNet v1; predicted
IL2RB (Interleukin-2 receptor subunit beta): listed by NicheNet v1; predicted
IL2RG (Cytokine receptor common subunit gamma): listed by NicheNet v1; predicted
IL3RA (Interleukin-3 receptor subunit alpha): listed by NicheNet v1; predicted
IL5RA (Interleukin-5 receptor subunit alpha): listed by NicheNet v1; predicted
ITGB4 (Integrin beta-4): listed by NicheNet v1; predicted
KDR (Vascular endothelial growth factor receptor 2): listed by NicheNet v1; predicted
KLRD1 (Natural killer cells antigen CD94): listed by NicheNet v1; predicted
KLRK1 (NKG2-D type II integral membrane protein): listed by NicheNet v1; predicted
NTRK1 (High affinity nerve growth factor receptor): listed by NicheNet v1; predicted
PDGFRA (Platelet-derived growth factor receptor alpha): listed by NicheNet v1; predicted
PDGFRB (Platelet-derived growth factor receptor beta): listed by NicheNet v1; predicted
PTGER3 (Prostaglandin E2 receptor EP3 subtype): listed by NicheNet v1; predicted
PTK2B (Protein-tyrosine kinase 2-beta): listed by NicheNet v1; predicted
TEK (Angiopoietin-1 receptor): listed by NicheNet v1; predicted
TGFBR2 (TGF-beta receptor type-2): listed by NicheNet v1; predicted
TNFRSF10A (Tumor necrosis factor receptor superfamily member 10A): listed by NicheNet v1; predicted
TNFRSF10B (Tumor necrosis factor receptor superfamily member 10B): listed by NicheNet v1; predicted
TREM2 (Triggering receptor expressed on myeloid cells 2): listed by NicheNet v1; predicted